Pdpn: innate immunity interactions
Curated in InnateDB. Organism: Mus musculus.

Sox2 physically associates with Pdpn gene (physical association; Pdpn DNA). chromatin immunoprecipitation assay, squamous epithelial cell, squamous cell carcinoma cell, PMID 24909994